Lipopolysaccharide biosynthesis: steps and enzymes across species

Class: Bacterial outer membrane biogenesis. Curated in 424 organisms.

Members:
- 3-deoxy-manno-octulosonate cytidylyltransferase (EC 2.7.7.38), 364 proteins: 3-deoxy-alpha-D-manno-oct-2-ulosonate + CTP = CMP-3-deoxy-beta-D-manno-octulosonate + diphosphate
- 2-dehydro-3-deoxyphosphooctonate aldolase (EC 2.5.1.55), 314 proteins: D-arabinose 5-phosphate + phosphoenolpyruvate + H2O = 3-deoxy-alpha-D-manno-2-octulosonate-8-phosphate + phosphate
- Bifunctional polymyxin resistance protein ArnA (EC 2.1.2.13, 1.1.1.305), 74 proteins: UDP-alpha-D-glucuronate + NAD(+) = UDP-beta-L-threo-pentopyranos-4-ulose + CO2 + NADH; UDP-4-amino-4-deoxy-beta-L-arabinose + (6R)-10-formyltetrahydrofolate = UDP-4-deoxy-4-formamido-beta-L-arabinose + (6S)-5,6,7,8-tetrahydrofolate + H(+)
- Undecaprenyl-phosphate 4-deoxy-4-formamido-L-arabinose transferase (EC 2.4.2.53), 74 proteins: UDP-4-deoxy-4-formamido-beta-L-arabinose + di-trans,octa-cis-undecaprenyl phosphate = 4-deoxy-4-formamido-alpha-L-arabinopyranosyl di-trans,octa-cis-undecaprenyl phosphate + UDP
- Probable 4-amino-4-deoxy-L-arabinose-phosphoundecaprenol flippase subunit ArnE, 73 proteins
- Probable 4-deoxy-4-formamido-L-arabinose-phosphoundecaprenol deformylase ArnD (EC 3.5.1.n3), 72 proteins: 4-deoxy-4-formamido-alpha-L-arabinopyranosyl di-trans,octa-cis-undecaprenyl phosphate + H2O = 4-amino-4-deoxy-alpha-L-arabinopyranosyl di-trans,octa-cis-undecaprenyl phosphate + formate
- UDP-4-amino-4-deoxy-L-arabinose--oxoglutarate aminotransferase (EC 2.6.1.87), 71 proteins: UDP-4-amino-4-deoxy-beta-L-arabinose + 2-oxoglutarate = UDP-beta-L-threo-pentopyranos-4-ulose + L-glutamate
- Probable 4-amino-4-deoxy-L-arabinose-phosphoundecaprenol flippase subunit ArnF, 70 proteins
- 8-amino-3,8-dideoxy-manno-octulosonate cytidylyltransferase (EC 2.7.7.90), 19 proteins: 8-amino-3,8-dideoxy-alpha-D-manno-octulosonate + CTP = CMP-8-amino-3,8-dideoxy-alpha-D-manno-oct-2-ulosonate + diphosphate
- Arabinose 5-phosphate isomerase KdsD (EC 5.3.1.13), 9 proteins: D-arabinose 5-phosphate = D-ribulose 5-phosphate
- 3-deoxy-D-manno-octulosonate 8-phosphate phosphatase KdsC (EC 3.1.3.45), 8 proteins: 3-deoxy-alpha-D-manno-2-octulosonate-8-phosphate + H2O = 3-deoxy-alpha-D-manno-oct-2-ulosonate + phosphate
- UDP-glucose 6-dehydrogenase (EC 1.1.1.22), 7 proteins: UDP-alpha-D-glucose + 2 NAD(+) + H2O = UDP-alpha-D-glucuronate + 2 NADH + 3 H(+)
- Chain length determinant protein, 7 proteins
- UTP--glucose-1-phosphate uridylyltransferase (EC 2.7.7.9), 6 proteins: alpha-D-glucose 1-phosphate + UTP + H(+) = UDP-alpha-D-glucose + diphosphate
- 3-deoxy-manno-octulosonate cytidylyltransferase 1 (EC 2.7.7.38), 6 proteins: 3-deoxy-alpha-D-manno-oct-2-ulosonate + CTP = CMP-3-deoxy-beta-D-manno-octulosonate + diphosphate
- 3-deoxy-manno-octulosonate cytidylyltransferase 2 (EC 2.7.7.38), 6 proteins: 3-deoxy-alpha-D-manno-oct-2-ulosonate + CTP = CMP-3-deoxy-beta-D-manno-octulosonate + diphosphate
- Phosphomannomutase/phosphoglucomutase (EC 5.4.2.2, 5.4.2.8), 4 proteins: alpha-D-mannose 1-phosphate = D-mannose 6-phosphate; alpha-D-glucose 1-phosphate = alpha-D-glucose 6-phosphate
- O-antigen ligase (EC 2.4.99.26), 3 proteins: a lipid-linked O antigen + a lipid A-core oligosaccharide = a lipopolysaccharide + a polyisoprenyl diphosphate.
- 2-dehydro-3-deoxyphosphooctonate aldolase 1 (EC 2.5.1.55), 2 proteins: D-arabinose 5-phosphate + phosphoenolpyruvate + H2O = 3-deoxy-alpha-D-manno-2-octulosonate-8-phosphate + phosphate
- 2-dehydro-3-deoxyphosphooctonate aldolase 2 (EC 2.5.1.55), 2 proteins: D-arabinose 5-phosphate + phosphoenolpyruvate + H2O = 3-deoxy-alpha-D-manno-2-octulosonate-8-phosphate + phosphate
- Lipid A biosynthesis lauroyltransferase (EC 2.3.1.241), 2 proteins: dodecanoyl-[ACP] + alpha-Kdo-(2->4)-alpha-Kdo-(2->6)-lipid IVA (E. coli) = alpha-Kdo-(2->4)-alpha-Kdo-(2->6)-(dodecanoyl)-lipid IVA (E. coli) + holo-[ACP]
- CDP-6-deoxy-L-threo-D-glycero-4-hexulose-3-dehydrase reductase (EC 1.17.1.-), 2 proteins
- GDP-perosamine N-formyltransferase (EC 2.1.2.14), 2 proteins: GDP-alpha-D-perosamine + (6R)-10-formyltetrahydrofolate = GDP-N-formyl-alpha-D-perosamine + (6S)-5,6,7,8-tetrahydrofolate + H(+)
- Succinyl-CoA:3-ketoacid coenzyme A transferase subunit A (EC 2.8.3.5), 2 proteins: a 3-oxo acid + succinyl-CoA = a 3-oxoacyl-CoA + succinate
- Succinyl-CoA:3-ketoacid coenzyme A transferase subunit B (EC 2.8.3.5), 2 proteins: a 3-oxo acid + succinyl-CoA = a 3-oxoacyl-CoA + succinate
- dTDP-4-amino-4,6-dideoxy-D-glucose transaminase (EC 2.6.1.33), 2 proteins: dTDP-4-amino-4,6-dideoxy-D-glucose + 2-oxoglutarate = dTDP-4-dehydro-6-deoxy-alpha-D-glucose + L-glutamate
- GDP-mannose 4,6-dehydratase (EC 4.2.1.47), 1 protein: GDP-alpha-D-mannose = GDP-4-dehydro-alpha-D-rhamnose + H2O
- dTDP-4-dehydrorhamnose 3,5-epimerase (EC 5.1.3.13), 1 protein: dTDP-4-dehydro-6-deoxy-alpha-D-glucose = dTDP-4-dehydro-beta-L-rhamnose
- UDP-galactopyranose mutase (EC 5.4.99.9), 1 protein: UDP-alpha-D-galactose = UDP-alpha-D-galactofuranose
- Lipid A biosynthesis myristoyltransferase (EC 2.3.1.243), 1 protein: alpha-Kdo-(2->4)-alpha-Kdo-(2->6)-(dodecanoyl)-lipid IVA (E. coli) + tetradecanoyl-[ACP] = alpha-Kdo-(2->4)-alpha-Kdo-(2->6)-lipid A (E. coli) + holo-[ACP]; (9Z)-hexadecenoyl-(Kdo)2-lipid IVA (E. coli) + tetradecanoyl-[ACP] = ((9Z)-hexadecenoyl-tetradecanoyl)-(Kdo)2-lipid A + holo-[ACP]
- Lipid A biosynthesis palmitoleoyltransferase (EC 2.3.1.242), 1 protein: (9Z)-hexadecenoyl-[ACP] + alpha-Kdo-(2->4)-alpha-Kdo-(2->6)-lipid IVA (E. coli) = (9Z)-hexadecenoyl-(Kdo)2-lipid IVA (E. coli) + holo-[ACP]
- Lipid A 1-diphosphate synthase (EC 2.7.4.29), 1 protein: di-trans,octa-cis-undecaprenyl diphosphate + alpha-Kdo-(2->4)-alpha-Kdo-(2->6)-lipid A (E. coli) = (Kdo)2-lipid A 1-diphosphate + di-trans,octa-cis-undecaprenyl phosphate
- Beta-1,6-galactofuranosyltransferase WbbI (EC 2.4.1.-), 1 protein
- Putative lipopolysaccharide biosynthesis O-acetyl transferase WbbJ (EC 2.3.1.-), 1 protein
- Putative glycosyltransferase WbbK, 1 protein
- Rhamnosyltransferase WbbL (EC 2.4.1.-), 1 protein
- Lipopolysaccharide biosynthesis protein WzxC, 1 protein
- Putative bifunctional polymyxin resistance protein ArnA (EC 2.1.2.13, 1.1.1.305), 1 protein: UDP-alpha-D-glucuronate + NAD(+) = UDP-beta-L-threo-pentopyranos-4-ulose + CO2 + NADH; UDP-4-amino-4-deoxy-beta-L-arabinose + (6R)-10-formyltetrahydrofolate = UDP-4-deoxy-4-formamido-beta-L-arabinose + (6S)-5,6,7,8-tetrahydrofolate + H(+)
- Lipid A biosynthesis acyltransferase 1 (EC 2.3.1.243), 1 protein: an alpha-Kdo-(2->4)-alpha-Kdo-(2->6)-(acyl)-lipid IVA + a fatty acyl-[ACP] = an alpha-Kdo-(2->4)-alpha-Kdo-(2->6)-lipid A + holo-[ACP]
- Lipid A biosynthesis acyltransferase 2 (EC 2.3.1.243), 1 protein: an alpha-Kdo-(2->4)-alpha-Kdo-(2->6)-(acyl)-lipid IVA + a fatty acyl-[ACP] = an alpha-Kdo-(2->4)-alpha-Kdo-(2->6)-lipid A + holo-[ACP]
- Lipid A biosynthesis acyltransferase (EC 2.3.1.242), 1 protein: an alpha-Kdo-(2->4)-alpha-Kdo-(2->6)-lipid IVA + a fatty acyl-[ACP] = an acyl-alpha-Kdo-(2->4)-alpha-Kdo-(2->6)-lipid IVA + holo-[ACP]
- Putative O-antigen transporter, 1 protein
- dTDP-rhamnosyl transferase RfbF (EC 2.4.-.-), 1 protein
- dTDP-rhamnosyl transferase RfbG (EC 2.4.-.-), 1 protein
- Bactoprenol-linked glucose translocase, 1 protein
- Protein RfbJ, 1 protein
- Putative UDP-glucose 6-dehydrogenase (EC 1.1.1.22), 1 protein: UDP-alpha-D-glucose + 2 NAD(+) + H2O = UDP-alpha-D-glucuronate + 2 NADH + 3 H(+)
- Putative 4-amino-4-deoxy-L-arabinose-phosphoundecaprenol flippase subunit ArnF, 1 protein
- 8-amino-3,8-dideoxy-alpha-D-manno-octulosonate transaminase (EC 2.6.1.109), 1 protein: 8-amino-3,8-dideoxy-alpha-D-manno-octulosonate + 2-oxoglutarate = 3,8-dideoxy-8-oxo-alpha-D-manno-octulosonate + L-glutamate
- 3-deoxy-alpha-D-manno-octulosonate 8-oxidase (EC 1.1.3.48), 1 protein: 3-deoxy-alpha-D-manno-oct-2-ulosonate + O2 = 3,8-dideoxy-8-oxo-alpha-D-manno-octulosonate + H2O2
- Lipid A biosynthesis acyltransferase (EC 2.3.1.241), 1 protein: an alpha-Kdo-(2->4)-alpha-Kdo-(2->6)-lipid IVA + a fatty acyl-[ACP] = an alpha-Kdo-(2->4)-alpha-Kdo-(2->6)-(acyl)-lipid IVA + holo-[ACP]
- Lipid A biosynthesis acyltransferase (EC 2.3.1.243), 1 protein: an alpha-Kdo-(2->4)-alpha-Kdo-(2->6)-(acyl)-lipid IVA + a fatty acyl-[ACP] = an alpha-Kdo-(2->4)-alpha-Kdo-(2->6)-lipid A + holo-[ACP]
- dTDP-4-amino-4,6-dideoxy-D-glucose acyltransferase (EC 2.3.1.209), 1 protein: dTDP-4-amino-4,6-dideoxy-alpha-D-glucose + acetyl-CoA = dTDP-4-acetamido-4,6-dideoxy-alpha-D-glucose + CoA + H(+)
- UDP-Glc:alpha-D-GlcNAc-diphosphoundecaprenol beta-1,3-glucosyltransferase WfaP (EC 2.4.1.305), 1 protein: N-acetyl-alpha-D-glucosaminyl-di-trans,octa-cis-undecaprenyl diphosphate + UDP-alpha-D-glucose = beta-D-Glc-(1->3)-alpha-D-GlcNAc-di-trans,octa-cis-undecaprenyl diphosphate + UDP + H(+)
- UDP-Glc:alpha-D-GlcNAc-diphosphoundecaprenol beta-1,3-glucosyltransferase WfgD (EC 2.4.1.305), 1 protein: N-acetyl-alpha-D-glucosaminyl-di-trans,octa-cis-undecaprenyl diphosphate + UDP-alpha-D-glucose = beta-D-Glc-(1->3)-alpha-D-GlcNAc-di-trans,octa-cis-undecaprenyl diphosphate + UDP + H(+)
